# HSP90AB2P
Organism: Homo sapiens
Identifier: Q58FF8
Protein name: Putative heat shock protein HSP 90-beta 2

Regulation collected from pathway and interaction resources:
TNK2 (Activated CDC42 kinase 1) acts on HSP90AB2P [HPRD, PhosphoPoint; PMID 16288044]

Intercellular roles and location: intracellular